Caption: (a) Catalytic steps of FPPS reaction. (b) Overview of mevalonate pathway and downstream metabolites. Enzymes are shown in Italics. Dotted arrows represent multi-enzyme steps. Sites of intervention by current clinical drugs are indicated. Abbreviations: GGPPS, geranylgeranyl pyrophosphate synthase; HMG CoA, hydroxylmethylglutaryl coenzyme A.
Paper: Human farnesyl pyrophosphate synthase is allosterically inhibited by its own product. Jaeok Park, et al. Nat Commun. 2017;8:14132. PMC5253651, F1
Pathway figure: Human farnesyl pyrophosphate synthase is allosterically inhibited by its own product
